NDUFAF1: pathway-derived functional interactions
Reactome functional interaction network. Organism: Homo sapiens.

- NDUFAF1 is acted on by [activation] DMAC1, DMAC2, FOXRED1, SFXN4.
- NDUFAF1 is functionally linked, without direction, to [same complex, shared input] COA1, MT-ND1, MT-ND2, MT-ND3, MT-ND4, MT-ND5, MT-ND6, NDUFA1, NDUFA10, NDUFA11, NDUFA12, NDUFA13, NDUFA2, NDUFA3, NDUFA5, NDUFA6, NDUFA7, NDUFA8, NDUFA9, NDUFAB1, NDUFAF2, NDUFAF3, NDUFAF4, NDUFAF5, NDUFAF6, NDUFAF7, NDUFB1, NDUFB10, NDUFB11, NDUFB2, NDUFB3, NDUFB4, NDUFB5, NDUFB6, NDUFB7, NDUFB8, NDUFB9, NDUFC1, NDUFC2, NDUFS1, NDUFS2, NDUFS3, NDUFS4, NDUFS5, NDUFS6, NDUFS7, NDUFS8, NDUFV1, NDUFV2, NDUFV3, TIMMDC1, TMEM186.
- NDUFAF1 is functionally linked, without direction, to [same complex] ACAD9, ECSIT, TMEM126B.